Sulfate-binding protein (sbp, b3917, UniProt P0AG78); also called Sulfate starvation-induced protein 2, SSI2

Organism: Escherichia coli K-12 MG1655
Location: Periplasm
General function: Involved in transporter activity
Specific function: This protein specifically binds sulfate and is involved in its transmembrane transport

Reactions
Adenosine triphosphate + Water + Sulfate => Adenosine diphosphate + Phosphate + Hydrogen ion + Sulfate + ADP

Metabolites
Adenosine triphosphate; ADP; Hydrogen ion; Molybdate; Phosphate; Sulfate; Thiosulfate; Water

Gene Ontology
Component: cell part; outer membrane-bounded periplasmic space; periplasmic space
Function: anion transmembrane transporter activity; inorganic anion transmembrane transporter activity; ion transmembrane transporter activity; secondary active sulfate transmembrane transporter activity; substrate-specific transmembrane transporter activity; sulfate transmembrane transporter activity; sulfate transmembrane-transporting ATPase activity; transmembrane transporter activity; transporter activity
Process: anion transport; establishment of localization; inorganic anion transport; ion transport; sulfate transport; transport

References
PMID 9278503, PMID 16738553, PMID 3158524, PMID 2002055, PMID 9298646, PMID 8346018, PMID 8774726